Pathway figure: Photodynamic therapy inhibit Fibroblast Growth Factor-10 induced keratinocyte differentiation and proliferation through ROS in Fibroblast Growth Factor Receptor-2b pathway
Paper: Photodynamic therapy inhibit Fibroblast Growth Factor-10 induced keratinocyte differentiation and proliferation through ROS in Fibroblast Growth Factor Receptor-2b pathway. Maya Valeska Gozali, et al. Sci Rep. 2016;6:27402. PMC4895211, F7
Text mining of the figure suggests these Homo sapiens genes: FGF10, IL10, IL1A

Caption: FGF-10 stimulated HaCaT to activate FGFR2b signaling which increases IL1α expression through PKC-dependent pathway. HaCaT-derived IL1α induces expressions of K1, K6 and K16 thereby upregulating differentiation and proliferation of HaCaT. ALA-PDT generates ROS which were reversed the FGF-FGFR2b-mediated HaCaT signaling.
